Reaction: Pheophytin a (MNXM1104792) + Mg(2+) (MNXM653) = Chlorophyll a (MNXM736583)
Not balanced or not checked.

The same reaction in each source database:
- BiGG: Magnesium + Pheophytin a = H+ + Chlorophyll a

Names: Chlorophyll a demetalase

Source identifiers: BiGG CHLADMT
MetaNetX MNXR151656
